EC 2.7.1.140: inositol-tetrakisphosphate 5-kinase (BRENDA)
Reaction: ATP + 1D-myo-inositol 1,3,4,6-tetrakisphosphate = ADP + 1D-myo-inositol 1,3,4,5,6-pentakisphosphate
Class: Transferases > Transferring phosphorus-containing groups > Phosphotransferases with an alcohol group as acceptor
Synonyms: 1D-myo-inositol-tetrakisphosphate 5-kinase, Ins(1,3,4,6)P4 5-kinase, kinase, inositol 1,3,4,6-tetrakisphosphate 5-(phosphorylating)
KEGG pathways: Inositol phosphate metabolism
MetaCyc pathways: 1D-myo-inositol hexakisphosphate biosynthesis I (from Ins(1,4,5)P3); 1D-myo-inositol hexakisphosphate biosynthesis II (mammalian); 1D-myo-inositol hexakisphosphate biosynthesis IV (Dictyostelium); 1D-myo-inositol hexakisphosphate biosynthesis V (from Ins(1,3,4)P3); D-myo-inositol (1,3,4)-trisphosphate biosynthesis; D-myo-inositol (1,4,5,6)-tetrakisphosphate biosynthesis; D-myo-inositol (3,4,5,6)-tetrakisphosphate biosynthesis

Protein:
- Bos taurus, Rattus norvegicus [Balla 1989, Stephens 1988]
- Sprague-Dawley strain; Rattus norvegicus, Rattus norvegicus Sprague-Dawley [Shears 1989]
- expression in HEK-293 cells; Homo sapiens [Verbsky 2005]
- human EST; Homo sapiens [Chang 2002]

Natural substrates and products:
- ATP + myo-inositol 1,3,4,6-tetrakisphosphate -> ADP + myo-inositol 1,3,4,5,6-pentakisphosphate; Homo sapiens [Chang 2002]
- ATP + myo-inositol 1,3,4,6-tetrakisphosphate -> ADP + myo-inositol 1,3,4,5,6-pentakisphosphate (involved in synthesis of higher phosphorylated inositol phosphates); Rattus norvegicus, Rattus norvegicus Sprague-Dawley [Shears 1989]

Substrates and products:
- ATP + myo-inositol 1,3,4,5-tetrakisphosphate -> ADP + myo-inositol-1,3,4,5,6-pentakisphosphate (approx. 2% of activity with 1,3,4,6-tetrakisphosphate); Homo sapiens [Chang 2002]
- ATP + myo-inositol 1,3,4,6-tetrakisphosphate -> ADP + myo-inositol 1,3,4,5,6-pentakisphosphate; Bos taurus, Rattus norvegicus, Rattus norvegicus Sprague-Dawley [Balla 1989, Shears 1989, Stephens 1988]
- ATP + myo-inositol 1,4,5-trisphosphate -> ADP + myo-inositol-1,3,4,5-tetrakisphosphate (approx. 50% of activity with 1D-myo-inositol 1,3,4,6-tetrakisphosphate, no activity with 1D-myo-inositol 1,3,4-trisphosphate); Homo sapiens [Chang 2002]

KM:
- 0.00011 mM for myo-inositol-1,4,5-trisphosphate (pH 7.2, 37°C); Homo sapiens [Chang 2002]
- 0.00013 mM for myo-inositol-1,3,4,5-tetrakisphosphate (pH 7.2, 37°C); Homo sapiens [Chang 2002]
- 0.0003 mM for myo-inositol-1,3,4,6-tetrakisphosphate (pH 7.2, 37°C); Homo sapiens [Chang 2002]

Localisation:
- cytosol; Rattus norvegicus [Stephens 1988]

Source tissue:
- brain; Rattus norvegicus [Stephens 1988]
- cell suspension culture; Bos taurus [Balla 1989]
- glomerulus (permeabilized); Bos taurus [Balla 1989]
- liver; Rattus norvegicus [Shears 1989]

Variants:
- gene silencing of enzyme results in decreased inositol pentakisphosphate and inositol hexakisphosphate levels; Homo sapiens [Verbsky 2005]

pH optimum:
- 7.2 (assay at); Rattus norvegicus [Shears 1989]

Cloning:
- expression in Escherichia coli; Homo sapiens [Chang 2002]

Purification:
- recombinant His-tagged enzyme, cobalt-affinity column; Homo sapiens [Chang 2002]

Application:
- synthesis (overexpression of enzyme does not increase the level of inositolpentakisphosphate, gene silencing of enzyme results in decreased inositol pentakisphosphate and inositol hexakisphosphate levels); Homo sapiens [Verbsky 2005]

Names used:
- Ins(1,3,4,6)P4 5-kinase; Homo sapiens [Verbsky 2005]

References:
[Balla 1989] Balla, T.; Hunyadi, L.; Baukal, A.J.; Catt, K.J. Structures and metabolism of inositol tetrakisphosphates and inositol pentakisphosphate in bovine adrenal glomerulosa cells (1989), J. Biol. Chem., 264, 9386-9390.
[Shears 1989] Shears, S.B. The pathway of myo-inositol 1,3,4-trisphosphate phosphorylation in liver. Identification of myo-inositol 1,3,4-trisphosphate 6-kinase, myo-inositol 1,3,4-trisphosphate 5-kinase, and myo-inositol 1,3,4,6-tetrakisphosphate 5-kinase (1989), J. Biol. Chem., 264, 19879-19886.
[Stephens 1988] Stephens, L.R.; Hawkins, P.T.; Barker, C.J.; Downes, C.P. Synthesis of myo-inositol 1,3,4,5,6-pentakisphosphate from inositol phosphates generated by receptor activation (1988), Biochem. J., 253, 721-733.
[Chang 2002] Chang, S.C.; Miller, A.L.; Feng, Y.; Wente, S.R.; Majerus, P.W. The human homolog of the rat inositol phosphate multikinase is an inositol 1,3,4,6-tetrakisphosphate 5-kinase (2002), J. Biol. Chem., 277, 43836-43843.
[Verbsky 2005] Verbsky, J.W.; Chang, S.C.; Wilson, M.P.; Mochizuki, Y.; Majerus, P.W. The pathway for the production of inositol hexakisphosphate in human cells (2005), J. Biol. Chem., 280, 1911-1920.